Carbocloral (USAN/INN)
KEGG drug D03390

Properties:
Formula: C5H8Cl3NO3
Exact mass: 234.9570
Mol weight: 236.48

Efficacy:
Sedative-hypnotic

Cross-references:
CAS: 541-79-7
PubChem: 17397536
LigandBox: D03390
NIKKAJI: J6.396G
